# 2,3-dihydroxy-p-cumate/2,3-dihydroxybenzoate 3,4-dioxygenase
KEGG ortholog K10621
Symbol: cmtC, dhbA
EC: 1.13.11.-, 1.13.11.14

[Reactions catalysed]
2,3-Dihydroxybenzoate + Oxygen <=> 3-Carboxy-2-hydroxymuconate semialdehyde (R01507)
2,3-Dihydroxy-p-cumate + Oxygen <=> 2-Hydroxy-3-carboxy-6-oxo-7-methylocta-2,4-dienoate (R05248)

[Pathways]
Benzoate degradation (map00362)
Xylene degradation (map00622)
Metabolic pathways (map01100)
Microbial metabolism in diverse environments (map01120)
Degradation of aromatic compounds (map01220)

[Modules]
Cumate degradation, p-cumate => 2-oxopent-4-enoate + 2-methylpropanoate (M00539)

[Functional classification]
Enzymes > 1. Oxidoreductases > 1.13  Acting on single donors with incorporation of molecular oxygen (oxygenases) > 1.13.11  With incorporation of two atoms of oxygen > 1.13.11.14  2,3-dihydroxybenzoate 3,4-dioxygenase
Dioxygenases [br01602.html] > Dioxygenases in aromatic ring cleavage

[Cross-references]
GO: 0018571 0045133

[References]
Eaton RW. p-Cumate catabolic pathway in Pseudomonas putida Fl: cloning and characterization of DNA carrying the cmt operon. J Bacteriol 178:1351-62 (1996) PMID:8631713
Marin M et al. Degradation of 2,3-dihydroxybenzoate by a novel meta-cleavage pathway. J Bacteriol 194:3851-60 (2012) doi:10.1128/JB.00430-12
